mTORC2 complex (PROTOR1)
Homo sapiens, CORUM

Functions: protein phosphorylation; cytoskeleton organization; positive regulation of cell growth; TORC2 complex; TORC2 signaling; positive regulation of phosphatidylinositol 3-kinase/protein kinase B signal transduction
Cell line: HEK-293 cells
Purification: coimmunoprecipitation
Reference: PMID 17461779

Subunits (5):
- MAPKAP1 (MAPK associated protein 1): Target of rapamycin complex 2 subunit MAPKAP1
- MLST8 (MTOR associated protein MLST8): Target of rapamycin complex subunit LST8
- MTOR (mechanistic target of rapamycin kinase): Serine/threonine-protein kinase mTOR
- PRR5 (proline rich 5): Proline-rich protein 5
- RICTOR (RPTOR independent companion of MTOR complex 2): Rapamycin-insensitive companion of mTOR
